# 1-PEtN-KDO2-lipid A
KEGG compound C21995
Also called: H. pylori KDO2-lipid A 1-(2-aminoethyl phosphate)

Properties
- Formula: C130H243N3O39P2
- Exact mass: 2532.6599
- Mol weight: 2534.26

Reactions
- Phosphatidylethanolamine + 1-Dephospho-KDO2-lipid A <=> Diacylglycerol + 1-PEtN-KDO2-lipid A (R12202, EC 2.7.8.43)
- 1-PEtN-KDO2-lipid A + H2O <=> 1-PEtN-KDO-lipid A + 3-Deoxy-D-manno-octulosonate (R12219, EC 3.2.1.144)

Pathways
- Lipopolysaccharide biosynthesis (map00540)
- Metabolic pathways (map01100)

Modules
- KDO2-lipid A modification pathway (M00867)

Classification
- Lipids > SL  Saccharolipids > SL02 Acylaminosugar glycans

Cross-references
- PubChem: 384585056
